Organism: Deinococcus radiodurans (strain ATCC 13939 / DSM 20539 / JCM 16871 / CCUG 27074 / LMG 4051 / NBRC 15346 / NCIMB 9279 / VKM B-1422 / R1)

Sub-pathway: L-valine from pyruvate
Step 2 of 4: Ketol-acid reductoisomerase (NADP(+)), gene ilvC (DR_1519), UniProt Q9RU74, EC 1.1.1.86
  (2R)-2,3-dihydroxy-3-methylbutanoate + NADP(+) = (2S)-2-acetolactate + NADPH + H(+) [RHEA:22068]
  (2R,3R)-2,3-dihydroxy-3-methylpentanoate + NADP(+) = (S)-2-ethyl-2-hydroxy-3-oxobutanoate + NADPH + H(+) [RHEA:13493]
  Cofactors: Mg(2+)
  Function: Involved in the biosynthesis of branched-chain amino acids (BCAA). Catalyzes an alkyl-migration followed by a ketol-acid reduction of (S)-2-acetolactate (S2AL) to yield (R)-2,3-dihydroxy-isovalerate. In the isomerase reaction, S2AL is rearranged via a Mg-dependent methyl migration to produce 3-hydroxy-3-methyl-2-ketobutyrate (HMKB). In the reductase reaction, this 2-ketoacid undergoes a metal-dependent reduction by NADPH to yield (R)-2,3-dihydroxy-isovalerate.
  Evidence for the pathway: by sequence model
Step 3 of 4: Dihydroxy-acid dehydratase, gene ilvD (DR_1132), UniProt Q9RV97, EC 4.2.1.9
  (2R)-2,3-dihydroxy-3-methylbutanoate => 3-methyl-2-oxobutanoate + H2O [RHEA:24809]
  (2R,3R)-2,3-dihydroxy-3-methylpentanoate => (S)-3-methyl-2-oxopentanoate + H2O [RHEA:27694]
  Cofactors: [2Fe-2S] cluster, Mg(2+)
  Evidence for the pathway: by sequence model

Pathway: L-valine biosynthesis (amino-acid biosynthesis) in Deinococcus radiodurans (strain ATCC 13939 / DSM 20539 / JCM 16871 / CCUG 27074 / LMG 4051 / NBRC 15346 / NCIMB 9279 / VKM B-1422 / R1).
